Normal tissues
Organism: Homo sapiens
Source: UniProt tissue, tissue

Members (44):
1. ADGRL4, ARFGEF3, ATMIN, BAGE, BIRC8, CAGE1, CCAR2, CHP2, CTAGE3P, CTNNA1, EFNA1, EPHB6, GAGE1, GAGE2B, GAGE4, GAGE5, GAGE6, GAGE8, HSD17B10, KCNRG, KCTD3, MAGEC2, MARVELD1, MDM2, METAP1D, MORC4, MS4A7, NDRG1, PPP1R26, RAET1G, RBM5, SIRT2, SLC16A7, SUSD2, TACC1, TBXT, TJP2, TMEM14A, TMEM219, TMEM97, TNFRSF10C, ULBP2, WFDC2, XAGE1B